Organism: Homo sapiens
Source: DisGeNet, disease

Members (6):
- BCL7C, EPHB2, GDNF, RAB3A, RTBDN, ZNF668

Category: Cellular Ependymoma